Organism: Homo sapiens
Location: Cell membrane; Multi-pass membrane protein; Cell junction; tight junction
General function: Involved in structural molecule activity
Specific function: Plays a major role in tight junction-specific obliteration of the intercellular space, through calcium- independent cell-adhesion activity
Domains: PMP22_Claudin (PF00822)

## Associated metabolites
Calcium

## Gene Ontology
Component: cell part; membrane; membrane part; plasma membrane part; cell junction; cell-cell junction; occluding junction; tight junction
Function: structural molecule activity

## References
PMID 15489334, PMID 12975309, PMID 10830953, PMID 11163249, PMID 12791041

Protein: Claudin-14 (gene CLDN14, UniProt O95500, HMDBP07597, locus 21q22.3)